Organism: Rattus norvegicus
Source: miRTarBase
Content: experimentally tested microRNA to target interactions; genes are those of the organism named

Repressed targets with strong evidence (2):
- Pten (phosphatase and tensin homolog): Luciferase reporter assay, qRT-PCR, Western blot; PMID 26541756
- Rhot2 (ras homolog family member T2): Luciferase reporter assay, Western blotting, Immunohistochemistry (IHC), qRT-PCR; PMID 33575111

microRNA: rno-miR-351-5p
